# [glycine cleavage system H]-L-lysine:(R)-lipoate ligase (AMP-forming)
KEGG reaction R12433

## Equation
ATP + (R)-Lipoate + Glycine cleavage system H <=> Lipoylprotein + AMP + Diphosphate

## Compounds
- ATP (C00002, C10H16N5O13P3)
- Diphosphate (C00013, H4P2O7)
- AMP (C00020, C10H14N5O7P)
- Lipoylprotein (C02051, C8H14NOS2R)
- (R)-Lipoate (C16241, C8H14O2S2)
- Glycine cleavage system H (C22157, NH2R)

## Pathways
- Lipoic acid metabolism (map00785)
- Metabolic pathways (map01100)

## Enzymes
- lipoate---protein ligase (EC 6.3.1.20)

## Orthologs
- lipoate---protein ligase (lplA, lplJ, K03800): E. coli lplA
